PODXL (Homo sapiens): relations recorded in Comparative Toxicogenomics Database
Pathway Commons computed the links between genes from records about chemicals. Many just mean that two genes share a chemical or a treatment in the cited papers.

PODXL has its expression controlled by FGF2 [PMID 37664457]; INS [PMID 28628672]; NOG [PMID 27188386]; TGFB1 [PMID 30165855].
PODXL has its state changed by AQP7 [PMID 11972053, 32406909]; AQP9 [PMID 11972053, 19341753, 32406909]; AS3MT [PMID 28537708, 32406909]; CTSL [PMID 23968587, 32406909]; CXCL8 [PMID 25435355, 28238931]; GSTO1 [PMID 16930657, 32406909]; HSPA1A [PMID 25435355, 31730894]; PNP [PMID 12928150, 19248796, 32406909]; SLCO1B1 [PMID 16479312, 32406909].
PODXL is affected by 17beta-estradiol [PMID 30165855]; 2,3,7,8-tetrachlorodibenzodioxine [PMID 16704738, 19684285, 19933214, 26290441, 26854739, 33387578]; 2-methylcholine [PMID 21179406]; 3'-amino-3'-deoxy-N(6),N(6)-dimethyladenosine [PMID 11274237]; 3-isobutyl-1-methyl-7H-xanthine [PMID 28628672]; Aflatoxin B2 alpha [PMID 30157460]; Arsenic Trioxide [PMID 19128835, 26705709, 28786057]; BKM120 [PMID 36139627]; DDT [PMID 25014179]; FR900359 [PMID 37730182]; N(alpha)-methyl-L-tryptophan [PMID 31054353]; S-(1,2-dichlorovinyl)-L-cysteine [PMID 35811015]; acrylamide [PMID 32763439]; aflatoxin B1 [PMID 20106945, 21641981, 22100608, 30157460]; aldehyde [PMID 25014914]; all-trans-retinoic acid [PMID 23724009, 33167477]; aristolochic acid A [PMID 33212167]; arsenite(3-) [PMID 32406909]; belinostat [PMID 26272509, 27188386]; benzo[a]pyrene [PMID 20064835, 25435355, 27901495, 30157460, 32717239]; benzo[e]pyrene [PMID 30157460]; bisphenol A [PMID 37567409]; butanal [PMID 26079696]; cadmium dichloride [PMID 25596134]; calcitriol [PMID 16002434, 21592394].
PODXL is affected by carbamazepine [PMID 25979313]; chloroacetaldehyde [PMID 25596134]; cidofovir anhydrous [PMID 25596134]; cisplatin [PMID 27392435]; cobalt dichloride [PMID 19320972]; copper(II) oxide [PMID 22077320]; copper(II) sulfate [PMID 19549813]; cyclosporin A [PMID 20106945]; cytarabine [PMID 21198554]; dexamethasone [PMID 28628672]; dioxygen [PMID 25596134]; dorsomorphin [PMID 27188386]; doxorubicin [PMID 29803840]; entinostat [PMID 26272509, 27188386]; fenofibrate [PMID 25596134]; folic acid [PMID 17320366]; glycidyl methacrylate [PMID 36641056]; ifosfamide [PMID 25596134]; indometacin [PMID 28628672]; lead(0) [PMID 28903495]; lipopolysaccharide [PMID 35811015]; menadione [PMID 20044591]; methapyrilene [PMID 30157460]; methylmercury chloride [PMID 23179753, 26272509, 27188386]; panobinostat [PMID 26272509, 27188386].
PODXL is affected by paracetamol [PMID 29067470]; pentanal [PMID 26079696]; poly(ethylene glycol) [PMID 24888373]; propanal [PMID 26079696]; raloxifene hydrochloride [PMID 14699072]; silicon dioxide [PMID 25895662]; sotorasib [PMID 36139627]; sunitinib [PMID 31533062]; tamoxifen [PMID 14699072]; temozolomide [PMID 31758290]; testosterone [PMID 21592394]; trametinib [PMID 36139627]; triclosan [PMID 30510588]; urethane [PMID 28818685]; valproic acid [PMID 25979313, 26272509, 27188386].
PODXL is in a complex with G3BP1.